Nup50 (MGI:MGI:1351502)
GO-CAM causal activity model. Organism: Mus musculus.

Annotated activities:
- Nup50 acts causally upstream of or within neural tube formation (results in formation of anatomical entity neural tube) [PMID 10891500]
- Nup50 has protein binding; input Cdkn1b [PMID 10891500]
Other statements:
- Nup50 (part of nuclear pore (part of fibroblast)) [PMID 10891500]
- Nup50 (part of ribonucleoprotein complex) [PMID 18809582]